rno-miR-130a-3p
Rattus norvegicus, miRTarBase

Content: experimentally tested microRNA to target interactions; genes are those of the organism named

Repressed targets with strong evidence (1):
- Dll4 (delta like canonical Notch ligand 4): Luciferase reporter assay; PMID 26872979
